Target: CAMK2N1
Organism: Homo sapiens
Identifier: Q7Z7J9
Protein name: Calcium/calmodulin-dependent protein kinase II inhibitor 1

Regulation collected from pathway and interaction resources:
1. AR (Androgen receptor) regulates transcription of CAMK2N1 [HTRIdb; PMID 20610535]
2. MYC (Myc proto-oncogene protein) induces transcription of CAMK2N1 [IntAct; PMID 26766587]
3. ZBTB17 (Zinc finger and BTB domain-containing protein 17) induces transcription of CAMK2N1 [IntAct; PMID 26766587]

Intercellular roles and location: intracellular